Pathway: L-serine biosynthesis
Organism: Shewanella piezotolerans (strain WP3 / JCM 13877)

Class: Amino-acid biosynthesis

Sub-pathway: L-serine from 3-phospho-D-glycerate
Step 2 of 3: Phosphoserine aminotransferase, gene serC (swp_2485), UniProt B8CMG9, EC 2.6.1.52
  O-phospho-L-serine + 2-oxoglutarate = 3-phosphooxypyruvate + L-glutamate [RHEA:14329]
  4-(phosphooxy)-L-threonine + 2-oxoglutarate = (R)-3-hydroxy-2-oxo-4-phosphooxybutanoate + L-glutamate [RHEA:16573]
  Cofactors: pyridoxal 5'-phosphate
  Location: Cytoplasm
  Function: Catalyzes the reversible conversion of 3-phosphohydroxypyruvate to phosphoserine and of 3-hydroxy-2-oxo-4-phosphonooxybutanoate to phosphohydroxythreonine.
  Evidence for the pathway: by sequence model
